# LIPA
Organism: Homo sapiens
Protein name: Lysosomal acid lipase/cholesteryl ester hydrolase

Receptors in cell-cell communication lists:
1. RORA (Nuclear receptor ROR-alpha): listed by OmniPath ligrecextra; PMID 12467577
2. RORC (Nuclear receptor ROR-gamma): listed by OmniPath ligrecextra